Increase, Mitochondrial dysfunction leads to Altered gene expression, NRF2 dependent antioxidant pathway
Key event relationship 3164, AOP-Wiki
Upstream event: Increase, Mitochondrial dysfunction
Downstream event: Altered gene expression, NRF2 dependent antioxidant pathway

Part of:
- Kidney failure induced by inhibition of mitochondrial electron transfer chain through apoptosis, inflammation and oxidative stress pathways (AOP 447)